MLIP (muscular LMNA interacting protein)
Homo sapiens, CollecTRI2

Regulator class: transcription cofactor
Content: signed links from curated resources and from text mining of abstracts (ExTRI2); counts in brackets are statements of an increase or a decrease

Activated targets (6):
- CASP3 (caspase 3): ExTRI2; PMID 21617849
- CDKN1A (cyclin dependent kinase inhibitor 1A): ExTRI2 (2 up, 1 down); PMID 17451874, 19153141, 15650400, 10762593, 11895758, 23385498
- CDKN1C (cyclin dependent kinase inhibitor 1C): ExTRI2 (2 up, 1 down); PMID 23178572, 12790805, 27415617, 18769142, 19153141
- MYOD1 (myogenic differentiation 1): ExTRI2; PMID 33802236
- MYOG (myogenin): ExTRI2; PMID 33802236
- WWP1 (WW domain containing E3 ubiquitin protein ligase 1): ExTRI2; PMID 36112854

Repressed targets (10):
- AKT1 (AKT serine/threonine kinase 1): ExTRI2 (0 up, 2 down); PMID 26359501
- CORO1A (coronin 1A): ExTRI2; PMID 19153141, 17451874
- ISL1 (ISL LIM homeobox 1): ExTRI2 (0 up, 3 down); PMID 36112854, 22343712
- CDK2 (cyclin dependent kinase 2): ExTRI2; PMID 12599217
- CDK6 (cyclin dependent kinase 6): ExTRI2; PMID 29728713
- MTOR (mechanistic target of rapamycin kinase): ExTRI2 (0 up, 2 down); PMID 26359501
- TP53 (tumor protein p53): ExTRI2; PMID 14657672
- NOX4 (NADPH oxidase 4): ExTRI2; PMID 34400329
- MEF2C (myocyte enhancer factor 2C): ExTRI2; PMID 22343712
- CCNL2 (cyclin L2): ExTRI2; PMID 21769863

Targets with no sign in the literature, given a negative sign by the database's default rules (1):
- CDKN1B (cyclin dependent kinase inhibitor 1B): ExTRI2; PMID 17451874
